Reaction: AH2 + glyoxylate = glycolate + A
Not balanced or not checked.
Compounds:
- AH2 (MNXM1105763; chebi:17499), H4*, charge 0, SMILES [H][*]([H])([H])[H]
- glyoxylate (MNXM69; chebi:36655), C2HO3, charge -1, SMILES O=CC(=O)[O-]
- glycolate (MNXM222; chebi:29805), C2H3O3, charge -1, SMILES O=C([O-])CO
- A (MNXM35; chebi:13193), H4*, charge 0, SMILES [H][*]([H])([H])[H]

The same reaction in each source database:
- Rhea: glycolate + A = glyoxylate + AH2

Names: glycolate dehydrogenase
EC numbers: 1.1.99.14 (glycolate dehydrogenase)
Source identifiers: Rhea 21264
MetaNetX MNXR189442
